# 5alphaP signalling
Organism: Mus musculus
Source: CellChatDB v2

Ligand -> receptor pairs (+ joins subunits):
- 5alphaP (made or released through Dhrs9) -> Pgr (non-protein signaling)

Ligand-side genes: Dhrs9 (Dehydrogenase/reductase SDR family member 9)
Receptor genes: Pgr (Progesterone receptor)